Pathway: tetrahydrofolate interconversion
Organism: Bordetella bronchiseptica (strain ATCC BAA-588 / NCTC 13252 / RB50) (Alcaligenes bronchisepticus)

Class: One-carbon metabolism

Member: Bifunctional protein FolD, gene folD (BB2533), UniProt Q7WJG1, EC 1.5.1.5, 3.5.4.9
  (6R)-5,10-methylene-5,6,7,8-tetrahydrofolate + NADP(+) = (6R)-5,10-methenyltetrahydrofolate + NADPH [RHEA:22812]
  (6R)-5,10-methenyltetrahydrofolate + H2O = (6R)-10-formyltetrahydrofolate + H(+) [RHEA:23700]
  Function: Catalyzes the oxidation of 5,10-methylenetetrahydrofolate to 5,10-methenyltetrahydrofolate and then the hydrolysis of 5,10-methenyltetrahydrofolate to 10-formyltetrahydrofolate.
  Evidence for the pathway: by sequence model
Member: Serine hydroxymethyltransferase 1, gene glyA1 (BB0708), UniProt Q7WPH6, EC 2.1.2.1
  (6R)-5,10-methylene-5,6,7,8-tetrahydrofolate + glycine + H2O = (6S)-5,6,7,8-tetrahydrofolate + L-serine [RHEA:15481]
  Cofactors: pyridoxal 5'-phosphate
  Location: Cytoplasm
  Function: Catalyzes the reversible interconversion of serine and glycine with tetrahydrofolate (THF) serving as the one-carbon carrier. This reaction serves as the major source of one-carbon groups required for the biosynthesis of purines, thymidylate, methionine, and other important biomolecules. Also exhibits THF-independent aldolase activity toward beta-hydroxyamino acids, producing glycine and aldehydes, via a retro-aldol mechanism.
  Evidence for the pathway: by sequence model
Member: Serine hydroxymethyltransferase 2, gene glyA2 (BB4348), UniProt Q7WFD2, EC 2.1.2.1
  (6R)-5,10-methylene-5,6,7,8-tetrahydrofolate + glycine + H2O = (6S)-5,6,7,8-tetrahydrofolate + L-serine [RHEA:15481]
  Cofactors: pyridoxal 5'-phosphate
  Location: Cytoplasm
  Evidence for the pathway: by sequence model
